Oxidative phosphorylation
Mus musculus pathway, WikiPathways WP1248
This pathway was inferred from Homo sapiens pathway WP623(r29958)] with a 60% conversion rate.
Classified as: oxidative phosphorylation pathway

Oxidative phosphorylation is the process in which ATP is formed as a result of the transfer of electrons from NADH or FADH2 to O2 by a series of electron carriers. This process, which takes place in mitochondria, is the major source of ATP in aerobic organisms. Source.

How the pathway is wired:
- ADP leads to ATP synthase (Atp5d (Atp5f1d), Atp5g3 (Atp5mc3), Atp5g1 (Atp5mc1), ATP6, Atp5o (Atp5po), Atp5f1 (Atp5pb), Atp5l (Atp5mg), mt-Atp6, mt-Atp8, Atp5g2 (Atp5mc2), Atp5h (Atp5pd), Atp6ap1, Atp5e (Atp5f1e), Atp5k (Atp5me), Atp5b (Atp5f1b), Atp5s (Dmac2l), Atp5j (Atp5pf), Atp6ap2, Atp5j2 (Atp5mf), Atp5a1 (Atp5f1a))
- ATP synthase (Atp5d (Atp5f1d), Atp5g3 (Atp5mc3), Atp5g1 (Atp5mc1), ATP6, Atp5o (Atp5po), Atp5f1 (Atp5pb), Atp5l (Atp5mg), mt-Atp6, mt-Atp8, Atp5g2 (Atp5mc2), Atp5h (Atp5pd), Atp6ap1, Atp5e (Atp5f1e), Atp5k (Atp5me), Atp5b (Atp5f1b), Atp5s (Dmac2l), Atp5j (Atp5pf), Atp6ap2, Atp5j2 (Atp5mf), Atp5a1 (Atp5f1a)) leads to ATP (also taking part, side not shown in the drawing: Hydrogen)
- NADH leads to Nicotinamide nucleotide transhydrogenase. (Ndufs7, Ndufa4 (Coxfa4), LOC727762, Ndufs5, Ndufb9, Ndufs1, Ndufa3, Ndufb7, Ndufb2, CI-SGDH, Ndufs6, Ndufc1, Ndufv3, Ndufb8, Ndufa8, FASN2A, Ndufa5, Ndufb6, Ndufa10, Ndufa9, Ndufa7, Ndufc2, Ndufs4, ND4L, Ndufa4l2 (Coxfa4l2), Ndufb10, Gzmb, Ndufs3, Ndufv2, ND5, ND3, Ndufa2, B15, Ndufs2, Ndufs8, Ndufb5, ND1, Ndufa6, ND6, Ndufa11, Ndufv1, ND4, ND2)
- Nicotinamide nucleotide transhydrogenase. (Ndufs7, Ndufa4 (Coxfa4), LOC727762, Ndufs5, Ndufb9, Ndufs1, Ndufa3, Ndufb7, Ndufb2, CI-SGDH, Ndufs6, Ndufc1, Ndufv3, Ndufb8, Ndufa8, FASN2A, Ndufa5, Ndufb6, Ndufa10, Ndufa9, Ndufa7, Ndufc2, Ndufs4, ND4L, Ndufa4l2 (Coxfa4l2), Ndufb10, Gzmb, Ndufs3, Ndufv2, ND5, ND3, Ndufa2, B15, Ndufs2, Ndufs8, Ndufb5, ND1, Ndufa6, ND6, Ndufa11, Ndufv1, ND4, ND2) leads to Hydrogen
- Nicotinamide nucleotide transhydrogenase. (Ndufs7, Ndufa4 (Coxfa4), LOC727762, Ndufs5, Ndufb9, Ndufs1, Ndufa3, Ndufb7, Ndufb2, CI-SGDH, Ndufs6, Ndufc1, Ndufv3, Ndufb8, Ndufa8, FASN2A, Ndufa5, Ndufb6, Ndufa10, Ndufa9, Ndufa7, Ndufc2, Ndufs4, ND4L, Ndufa4l2 (Coxfa4l2), Ndufb10, Gzmb, Ndufs3, Ndufv2, ND5, ND3, Ndufa2, B15, Ndufs2, Ndufs8, Ndufb5, ND1, Ndufa6, ND6, Ndufa11, Ndufv1, ND4, ND2) leads to NAD

Members (58): Ndufs7, Atp5f1d, Atp5mc3, Coxfa4, Ndufs5, Ndufb9, Ndufs1, Ndufa3, Atp5mc1, Ndufb7, Ndufb2, ATP6, Ndufs6, Ndufc1, Ndufv3, Ndufb8, Ndufa8, Ndufa5, Ndufb6, Ndufa10, Ndufa9, Atp5po, Ndufa7, Atp5pb, Ndufc2, Atp5mg, ATP8, Ndufs4, ND4L, Coxfa4l2, Atp5mc2, Ndufb10, Gzmb, Atp5pd, Ndufs3, Ndufv2, ND5, ND3, Ndufa2, Ndufs2, Ndufs8, Atp6ap1, Ndufb5, Atp5f1e, Atp5me, Atp5f1b, ND1, Dmac2l, Atp5pf, Atp6ap2, Atp5mf, Ndufa6, ND6, Ndufa11, Atp5f1a, Ndufv1, ND4, ND2

Compounds: NAD (HMDB0000902), NADH (HMDB0001487), ADP (HMDB0001341), ATP (HMDB0000538), Hydrogen (HMDB0001362)

Literature for components:
- ADP: PMID 15869601
- ATP: PMID 15490415
References:
- Quinton TM et al. (2005) Lipid rafts are required in Galpha(i) signaling downstream of the P2Y12 receptor during ADP-mediated platelet activation. J Thromb Haemost. PMID 15869601
- Porter RK et al. (1995) Mitochondrial proton conductance and H+/O ratio are independent of electron transport rate in isolated hepatocytes. Biochem J. PMID 7654171
- Rich PR (2003) The molecular machinery of Keilin's respiratory chain. Biochem Soc Trans. PMID 14641005
- Crane FL (2001) Biochemical functions of coenzyme Q10. J Am Coll Nutr. PMID 11771674
- Tager JM et al. (1966) Chemi-osmotic theory of oxidative phosphorylation. Nature. PMID 4381909
- Mitchell P et al. (1967) Chemiosmotic hypothesis of oxidative phosphorylation. Nature. PMID 4291593
- Mathews FS (1985) The structure, function and evolution of cytochromes. Prog Biophys Mol Biol. PMID 3881803
- Rutkowski B et al. (2004) Disturbances of purine nucleotide metabolism in uremia. Semin Nephrol. PMID 15490415
- Schultz BE et al. (2001) Structures and proton-pumping strategies of mitochondrial respiratory enzymes. Annu Rev Biophys Biomol Struct. PMID 11340051
- Mitchell P (1979) Keilin's respiratory chain concept and its chemiosmotic consequences. Science. PMID 388618
- Dimroth P et al. (2000) Crucial role of the membrane potential for ATP synthesis by F(1)F(o) ATP synthases. J Exp Biol. PMID 10600673